Reaction: hydrogencarbonate [side 1] + 2,4-dinitrophenyl-S-glutathione [side 1] + ursodeoxycholate [side 2] = hydrogencarbonate [side 2] + 2,4-dinitrophenyl-S-glutathione [side 2] + ursodeoxycholate [side 1]
Mass and charge balanced. Transport between compartments.
Compounds:
- hydrogencarbonate (MNXM1094693; chebi:17544), CHO3, charge -1, SMILES [H]OC(=O)[O-]
- 2,4-dinitrophenyl-S-glutathione (MNXM1101886; chebi:133977), C16H18N5O10S, charge -1, SMILES [NH3+][C@@H](CCC(=O)N[C@@H](CSC1=C([N+](=O)[O-])C=C([N+](=O)[O-])C=C1)C(=O)NCC(=O)[O-])C(=O)[O-]
- ursodeoxycholate (MNXM728837; chebi:78604), C24H39O4, charge -1, SMILES C[C@H](CCC(=O)[O-])[C@H]1CC[C@H]2[C@@H]3[C@@H](O)C[C@@H]4C[C@H](O)CC[C@]4(C)[C@H]3CC[C@]12C

The same reaction in each source database:
- BiGG: Bicarbonate [extracellular] + Ursodeoxycholate [cytosol] + S-glutathionyl-2-4-dinitrobenzene [extracellular] = Bicarbonate [cytosol] + Ursodeoxycholate [extracellular] + S-glutathionyl-2-4-dinitrobenzene [cytosol]
- VMH: Bicarbonate [cytosol] + 1-(S-Glutathionyl)-2,4-Dinitrobenzene [cytosol] + Ursodiol [extracellular] => Bicarbonate [extracellular] + 1-(S-Glutathionyl)-2,4-Dinitrobenzene [extracellular] + Ursodiol [cytosol]

Names: Resistance-Nodulation-Cell Division (RND)
EC numbers: 2.A.60.1.14
Source identifiers: BiGG r2176, VMH r2176
MetaNetX MNXR106073
